Subunit: EXO1
Organism: Homo sapiens

Complexes listed under this subunit:
EXO1 x2 [PDB; PDB:3qe9]
EXO1-MLH1-PMS2 complex: MLH1, PMS2, EXO1 [CORUM, Compleat; PMID 11427529, 14676842]